# Toluene degradation (pae00623)

Organism: Pseudomonas aeruginosa PAO1
Source: PAMDB

## Metabolites
4-Hydroxybenzoic acid; Fumaric acid; Succinic acid; Succinyl-CoA; Water